Arachnoid acid (AA) related lipids downregulating Acsl4 gene and modulating inflammatory process in malaria infected skeletal muscles
The skeletal muscles of mice infected with Plasmodium berghei and Plasmodium chabaudi reveal a crosstalk between lipid mediators and gene expression. Mauro Toledo Marrelli, et al. Malar J. 2020;19:254. PMC7362477, Fig. 4

Schematic representation of arachnoid acid (AA) related lipids downregulating Acsl4 gene and modulating inflammatory process in malaria infected skeletal muscles. Blue arrow-ended line: stimulation/activation; red circle-ended line: inhibition; dash line: PPAR signalling pathway

Possible Homo sapiens genes, matched automatically to the figure's text: PPARA, PPARG, PPARD, ACSL4
